Complex: KCNB1-KCNG4 complex
Species: Homo sapiens
Database: CORUM
Description: KCNB1 and KCNG4 form tetramer complex.
Functions: voltage-gated potassium channel activity; voltage-gated potassium channel complex; potassium ion transmembrane transport
Drugs: The activity of KCNB1-KCNG4 complex was inhibited by fampridine (4-amipyridine). (PMID:26505474)
Cell line: HEK293 cells
Purification: coimmunoprecipitation
Reference: PMID 32284408

Subunits (2):
- KCNG4 (potassium voltage-gated channel modifier subfamily G member 4): Voltage-gated potassium channel regulatory subunit KCNG4; 2 copies
- KCNB1 (potassium voltage-gated channel subfamily B member 1): Potassium voltage-gated channel subfamily B member 1; 2 copies
